Organism: Symbiobacterium thermophilum (strain DSM 24528 / JCM 14929 / IAM 14863 / T)

Sub-pathway: isopentenyl diphosphate from 1-deoxy-D-xylulose 5-phosphate
Step 1 of 6: 1-deoxy-D-xylulose 5-phosphate reductoisomerase, gene dxr (STH1499), UniProt Q67PA9, EC 1.1.1.267
  1-deoxy-D-xylulose 5-phosphate + NADPH + H(+) => 2-C-methyl-D-erythritol 4-phosphate + NADP(+) [RHEA:13717]
  Cofactors: Mg(2+), Mn(2+)
  Function: Catalyzes the NADPH-dependent rearrangement and reduction of 1-deoxy-D-xylulose-5-phosphate (DXP) to 2-C-methyl-D-erythritol 4-phosphate (MEP).
  Evidence for the pathway: by sequence model
Step 2 of 6: 2-C-methyl-D-erythritol 4-phosphate cytidylyltransferase, gene ispD (STH3123), UniProt Q67JP5, EC 2.7.7.60
  2-C-methyl-D-erythritol 4-phosphate + CTP + H(+) = 4-CDP-2-C-methyl-D-erythritol + diphosphate [RHEA:13429]
  Function: Catalyzes the formation of 4-diphosphocytidyl-2-C-methyl-D-erythritol from CTP and 2-C-methyl-D-erythritol 4-phosphate (MEP).
  Evidence for the pathway: by sequence model
Step 3 of 6: 4-diphosphocytidyl-2-C-methyl-D-erythritol kinase, gene ispE (STH3246), UniProt Q67JC2, EC 2.7.1.148
  4-CDP-2-C-methyl-D-erythritol + ATP = 4-CDP-2-C-methyl-D-erythritol 2-phosphate + ADP + H(+) [RHEA:18437]
  Evidence for the pathway: by sequence model
Step 4 of 6: 2-C-methyl-D-erythritol 2,4-cyclodiphosphate synthase, gene ispF (STH3122), UniProt Q67JP6, EC 4.6.1.12
  4-CDP-2-C-methyl-D-erythritol 2-phosphate = 2-C-methyl-D-erythritol 2,4-cyclic diphosphate + CMP [RHEA:23864]
  Cofactors: a divalent metal cation
  Function: Involved in the biosynthesis of isopentenyl diphosphate (IPP) and dimethylallyl diphosphate (DMAPP), two major building blocks of isoprenoid compounds. Catalyzes the conversion of 4-diphosphocytidyl-2-C-methyl-D-erythritol 2-phosphate (CDP-ME2P) to 2-C-methyl-D-erythritol 2,4-cyclodiphosphate (ME-CPP) with a corresponding release of cytidine 5-monophosphate (CMP).
  Evidence for the pathway: by sequence model
Step 5 of 6: 4-hydroxy-3-methylbut-2-en-1-yl diphosphate synthase (flavodoxin), gene ispG (STH1501), UniProt Q67PA7, EC 1.17.7.3
  (2E)-4-hydroxy-3-methylbut-2-enyl diphosphate + oxidized [flavodoxin] + H2O + 2 H(+) = 2-C-methyl-D-erythritol 2,4-cyclic diphosphate + reduced [flavodoxin] [RHEA:43604]
  Cofactors: [4Fe-4S] cluster
  Evidence for the pathway: by sequence model
Step 6 of 6: 4-hydroxy-3-methylbut-2-enyl diphosphate reductase, gene ispH (STH910), UniProt Q67QZ8, EC 1.17.7.4
  isopentenyl diphosphate + 2 oxidized [2Fe-2S]-[ferredoxin] + H2O = (2E)-4-hydroxy-3-methylbut-2-enyl diphosphate + 2 reduced [2Fe-2S]-[ferredoxin] + 2 H(+) [RHEA:24488]
  dimethylallyl diphosphate + 2 oxidized [2Fe-2S]-[ferredoxin] + H2O = (2E)-4-hydroxy-3-methylbut-2-enyl diphosphate + 2 reduced [2Fe-2S]-[ferredoxin] + 2 H(+) [RHEA:24825]
  Cofactors: [4Fe-4S] cluster
  Function: Catalyzes the conversion of 1-hydroxy-2-methyl-2-(E)-butenyl 4-diphosphate (HMBPP) into a mixture of isopentenyl diphosphate (IPP) and dimethylallyl diphosphate (DMAPP). Acts in the terminal step of the DOXP/MEP pathway for isoprenoid precursor biosynthesis.
  Evidence for the pathway: by sequence model

Pathway: isopentenyl diphosphate biosynthesis via DXP pathway (isoprenoid biosynthesis) in Symbiobacterium thermophilum (strain DSM 24528 / JCM 14929 / IAM 14863 / T).
